D-xylofuranose (cpd38831) in ModelSEED biochemistry

formula C5H10O5, charge 0; SMILES OC[C@H]1OC(O)[C@H](O)[C@H]1O; InChIKey HMFHBZSHGGEWLO-IOVATXLUSA-N

Synonyms: D-Xylf; D-xylo-pentofuranose; WURCS=2.0/1,1,0/[a212h-1x_1-4]/1/; Xylf

MetaCyc D-xylofuranose; ChEBI 146758

Consumed in:
- NADP + D-xylofuranose <=> NADPH + H+ + D-Xylono-1,4-lactone (rxn55679)
- D-xylofuranose <=> Xylose (rxn57319)